CYP2D6 (Homo sapiens): relations recorded in Recon X
These relations were computed from reaction records, so a cited paper may support only one of the underlying steps.

CYP2D6 catalyses a step that follows the step catalysed by ACSL1 [PMID 9694844, 9784915]; ACSL3 [PMID 9694844, 9784915]; ACSL4 [PMID 9694844, 9784915]; ACSL5 [PMID 9694844, 9784915]; EPHX1; HSD17B2 [PMID 8099587, 9380738]; HSD17B7 [PMID 9380738, 12732193]; SLC22A2 [PMID 9187257, 12827517, 12883891, 15579107]; SLC27A2 [PMID 9694844, 9784915]; STS [PMID 2668275, 6957717, 10337002, 12038704].
CYP2D6 catalyses a step that precedes the step catalysed by ACSL1 [PMID 9694844, 9784915]; ACSL3 [PMID 9694844, 9784915]; ACSL4 [PMID 9694844, 9784915]; ACSL5 [PMID 9694844, 9784915]; EPHX1; SLC27A2 [PMID 9694844, 9784915].
CYP2D6 controls consumption of 17beta-estradiol [PMID 9380738]; arachidonate [PMID 8631948, 8651708, 8913342, 11451964, 19965576]; benzo[a]pyrene; debrisoquin [PMID 3577206, 6220203, 6603386, 7903454, 8946814, 11673748 and 5 more]; dibenzo[a,l]pyrene; estrone [PMID 10337002, 12038704].
CYP2D6 controls production of 11,12-EET [PMID 8651708]; 14,15-EET [PMID 8631948, 8651708, 8913342, 11451964]; 16alpha-hydroxyestrone [PMID 10337002, 12038704]; 2-hydroxy-17beta-estradiol [PMID 9380738]; 5,6-EET [PMID 8631948, 8651708, 8913342, 11451964]; 8,9-EET [PMID 8631948, 8651708, 8913342, 11451964]; FAD [PMID 8651708].